A human signalling or metabolic network element (an asterisk marks a variant)

[Definition]
Cholesterol -- (CYP7A1,CYP7B1,CYP39A1) >> HSD3B7 >> CYP8B1 >> AKR1D1 >> AKR1C4 >> CYP27A1*

[Steps]
1. Cholesterol is processed by (CYP7A1,CYP7B1,CYP39A1), then HSD3B7, then CYP8B1, then AKR1D1, then AKR1C4.
2. The mutant CYP27A1* fails to act on the product of AKR1C4.

[Variants]
1593v1 (CYP27A1*)  CYP27A1 deficiency

[Metabolites]
Cholesterol (C00187)

[Genes]
CYP7A1; cytochrome P450 family 7 subfamily A member 1 (GeneID 1581)
CYP7B1; cytochrome P450 family 7 subfamily B member 1 (GeneID 9420)
CYP39A1; cytochrome P450 family 39 subfamily A member 1 (GeneID 51302)
HSD3B7; hydroxy-delta-5-steroid dehydrogenase, 3 beta- and steroid delta-isomerase 7 (GeneID 80270)
CYP8B1; cytochrome P450 family 8 subfamily B member 1 (GeneID 1582)
AKR1D1; aldo-keto reductase family 1 member D1 (GeneID 6718)
AKR1C4; aldo-keto reductase family 1 member C4 (GeneID 1109)
CYP27A1; cytochrome P450 family 27 subfamily A member 1 (GeneID 1593)

Name of this network: CYP27A1 deficiency in bile acid biosynthesis
KEGG network element N00808, Homo sapiens
Type: Variant

[Network maps]
Bile acid biosynthesis (nt06022)

[Diseases]
Cerebrotendinous xanthomatosis (H00151)

[References]
Leitersdorf E et al. Frameshift and splice-junction mutations in the sterol 27-hydroxylase gene cause cerebrotendinous xanthomatosis in Jews or Moroccan origin. J Clin Invest 91:2488-96 (1993) PMID:8514861
